Srsf2 (MGI:MGI:98284)
Organism: Mus musculus
Type: Gene Ontology causal activity model

Annotated activities:
- Srsf2 acts causally upstream of or within regulation of alternative mRNA splicing, via spliceosome [direct assay: PMID 21470964]
- Srsf2 has pre-mRNA binding [direct assay: PMID 21470964]
- Srsf2 has protein binding [physical interaction: PMID 11739632]
- Srsf2 has protein binding; input Dyrk1a [physical interaction: PMID 21470964]
Other statements:
- Srsf2 (located in nuclear speck (part of 2-cell stage embryo; part of early embryonic cell (metazoa))) [direct assay: PMID 25896510]
- Srsf2 (located in nuclear speck (part of camera-type eye photoreceptor cell)) [direct assay: PMID 26013685]
- Srsf2 (located in nuclear speck (part of cerebral cortex neuron)) [direct assay: PMID 23512658]
- Srsf2 (located in nuclear speck (part of early embryonic cell (metazoa); part of 4-cell stage embryo)) [direct assay: PMID 25896510]
- Srsf2 (located in nuclear speck (part of interstitium of the testis)) [direct assay: PMID 22840402]
- Srsf2 (located in nuclear speck (part of oocyte)) [direct assay: PMID 25896510]
- Srsf2 (located in nuclear speck (part of skin; part of fibroblast)) [direct assay: PMID 16376875]
- Srsf2 (located in nuclear speck) [sequence orthology: PMID 15798186]
- Srsf2 (located in nucleus (part of retina)) [direct assay: PMID 26013685]
- Srsf2 (located in nucleus) [direct assay: PMID 11641275]
- Srsf2 (part of spliceosomal complex) [direct assay: PMID 11827461]